Possible Homo sapiens genes, matched automatically to the figure's text: PPARA, FAS, SCD, APOB
Possible Mus musculus genes, matched automatically to the figure's text: Ppara, Fas, Acc, Apob

Caption: Schematic representation of the effects of HCV on steatosis development. HCV may interfere with lipid metabolism via at least three distinct, non-mutually exclusive mechanisms: (i) Impaired secretion. HCV may interfere with the very-low density lipoprotein (VLDL) assembly and/or secretion. Both apolipoprotein B (ApoB) secretion and microsomal triglyceride transfer protein (MTP) activity are impaired by HCV core protein expression. (ii) Increased de novo synthesis of free fatty acids (FFA). HCV has been reported to upregulate sterol regulatory element binding protein (SREBP)-1c signaling pathway, leading to the up-regulation of enzymes involved in lipogenesis such as FA synthase (FAS). (iii) Impaired FA degradation. The HCV core protein reduces the expression of peroxisome proliferators-activated receptor (PPAR)-α, a nuclear receptor regulating several genes responsible for FA degradation, as well as that of mitochondrial carnitine palmitoyltransferase type 1 (CPT)-1, the rate-limiting enzyme of mitochondrial β-oxidation. ACC: acetyl-CoA carboxylase; SCD: stearoyl coenzymeA desaturase. Numbers refer to the bibliographic references.
Paper: Hepatitis C Virus Infection: Molecular Pathways to Steatosis, Insulin Resistance and Oxidative Stress. Sophie Clément, et al. Viruses. 2009 Sep;1(2):126-143. PMC3185489, F4
Pathway figure: The effects of HCV on steatosis development
